CPD-17366 (cpd36207) in ModelSEED biochemistry

formula C22H33OR, charge 0; SMILES *C(=O)CC/C=C\C/C=C\C/C=C\C/C=C\C/C=C\CCCCC

Synonyms: 22:5(4Z,7Z,10Z,13Z,16Z) derivative; a (4Z,7Z,10Z,13Z,16Z)-docosapentaenoyl derivative; a (4Z,7Z,10Z,13Z,16Z)-docosapentaenoyl-containing glycerolipid; a [glycerolipid]-(4Z,7Z,10Z,13Z,16Z)-docosa-4,7,10,13,16-pentaenoate; a [glycerolipid]-(4Z,7Z,10Z,13Z,16Z)-docosa-4,7,10,13,16-pentaenoic acid; a [glycerolipid]-(4Z,7Z,10Z,13Z,16Z)-docosapentaenoate

MetaCyc CPD-17366; ChEBI 149502, 88265

Formed in:
- O2 + 2 H+ + 2 FERROCYTOCHROME-B5 + CPD-17363 <=> 2 H2O + 2 FERRICYTOCHROME-B5 + CPD-17366 (rxn42446, EC 1.14.19.31)
- O2 + 2 H+ + CPD-17363 + 2 Fe(II)-[cytochrome b5] <=> 2 H2O + CPD-17366 + 2 Fe(III)-[cytochrome b5] (rxn52242)